Equation: S-adenosyl-L-methionine + NAD(+) = (4aR,7S)-2-(adenosyl(5')diphospho(5)ribosyl)-7-amino-4-carbamoyl-4a,5,6,7-tetrahydro-2H-cyclopenta[c]pyridine-7-carboxylate + S-methyl-5'-thioadenosine + 2 H(+)
Participants:
- S-adenosyl-L-methionine [S-adenosyl-L-methionine zwitterion]: CHEBI:59789; formula C15H23N6O5S, charge 1; SMILES C[S+](CC[C@H]([NH3+])C(=O)[O-])C[C@H]1O[C@@H](n2cnc3c(N)ncnc32)[C@H](O)[C@@H]1O
- NAD(+) [NAD(1−)]: CHEBI:57540; formula C21H26N7O14P2, charge -1; SMILES NC(=O)c1ccc[n+]([C@@H]2O[C@H](COP(=O)([O-])OP(=O)([O-])OC[C@H]3O[C@@H](n4cnc5c(N)ncnc54)[C@H](O)[C@@H]3O)[C@@H](O)[C@H]2O)c1
- (4aR,7S)-2-(adenosyl(5')diphospho(5)ribosyl)-7-amino-4-carbamoyl-4a,5,6,7-tetrahydro-2H-cyclopenta[c]pyridine-7-carboxylate [(4aR,7S)-2-(adenosyl(5')diphospho(5)ribosyl)-7-amino-4-carbamoyl-4a,5,6,7-tetrahydro-2H-cyclopenta[c]pyridine-7-carboxylate(2−)]: CHEBI:232290; formula C25H32N8O16P2, charge -2; SMILES NC(=O)C1=CN([C@@H]2O[C@H](COP(=O)([O-])OP(=O)([O-])OC[C@H]3O[C@@H](n4cnc5c(N)ncnc54)[C@H](O)[C@@H]3O)[C@@H](O)[C@H]2O)C=C2[C@H]1CC[C@@]2([NH3+])C(=O)[O-]
- S-methyl-5'-thioadenosine [5'-S-methyl-5'-thioadenosine]: CHEBI:17509; formula C11H15N5O3S, charge 0; SMILES CSC[C@H]1O[C@@H](n2cnc3c(N)ncnc32)[C@H](O)[C@@H]1O
- 2 x H(+) [hydron]: CHEBI:15378; formula H, charge 1; SMILES [H+]
Reaction SMILES (left to right): C[S+](CC[C@H]([NH3+])C(=O)[O-])C[C@H]1O[C@@H](N2C=NC3=C2N=CN=C3N)[C@H](O)[C@@H]1O.NC(=O)C1=CC=C[N+]([C@@H]2O[C@H](COP(=O)([O-])OP(=O)([O-])OC[C@H]3O[C@@H](N4C=NC5=C4N=CN=C5N)[C@H](O)[C@@H]3O)[C@@H](O)[C@H]2O)=C1>>[H][C@@]12CC[C@@]([NH3+])(C(=O)[O-])C1=CN([C@@H]1O[C@H](COP(=O)([O-])OP(=O)([O-])OC[C@H]3O[C@@H](N4C=NC5=C4N=CN=C5N)[C@H](O)[C@@H]3O)[C@@H](O)[C@H]1O)C=C2C(N)=O.CSC[C@H]1O[C@@H](N2C=NC3=C2N=CN=C3N)[C@H](O)[C@@H]1O.[H+].[H+]
Status: approved, chemically balanced.

Enzymes curated in Swiss-Prot (1 proteins, 1 organisms):
- Streptomyces sp: sbzP (P0DY52; physiological direction left-to-right; experimental; PMID:34880494)

Literature: PMID:34880494

Enzyme classification: EC 2.5.1.161, S-adenosyl-L-methionine:NAD(+) aminocarboxypropyltransferase
Cross-references: MetaCyc RXN-24597; KEGG R13435
Rhea entry RHEA:82307.
